Reaction: H2O + Melibiose <-> D-Glucose + D-Galactose (SABIO-RK)

Aspergillus tamarii: alpha-galactosidase (EC 3.2.1.22). Source: Glycosidases induced in Aspergillus tamarii. Mycelial alpha-D-galactosidases (PMID 6331398).
  Melibiose + H2O => D-Glucose + D-Galactose; tissue mycelium; rate law Michaelis-Menten; pH 4.2, 37 °C; Vmax 0.00521 mol s^-1 g^-1, Km(Melibiose) 0.0037 M
  H2O + Melibiose => D-Galactose + D-Glucose; tissue mycelium; rate law Michaelis-Menten; pH 4.2, 37 °C; Vmax 0.00238 mol s^-1 g^-1, Km(Melibiose) 0.0038 M
Bacteroides ovatus: alpha-galactosidase (EC 3.2.1.22).
  Melibiose + H2O => D-Glucose + D-Galactose; rate law Michaelis-Menten; pH 6.3, 37 °C; concentration(Melibiose) 0.1 to 40 mg/ml, Km(Melibiose) 0.0208 M
  H2O + Melibiose => D-Galactose + D-Glucose; rate law Michaelis-Menten; pH 6.3, 37 °C; Km(Melibiose) 0.0023 M, concentration(Melibiose) 0.1 to 40 mg/ml
Bacteroides thetaiotaomicron: alpha-galactosidase (EC 3.2.1.22), BT_1871 (Q8A6L0). Source: Divergence of catalytic mechanism within a glycosidase family provides insight into evolution of carbohydrate metabolism by human gut flora (PMID 18848471).
  H2O + Melibiose => D-Glucose + D-Galactose; cofactor Ca2+; rate law Michaelis-Menten; recombinant; pH 6.6, 37 °C; concentration(Ca2+) 0.01 M, Km(Melibiose) 0.0015 ± 0.00017 M, kcat/Km(Melibiose) 11 M^-1 s^-1, kcat 0.015 ± 0.0004 s^-1, concentration(Melibiose) 0.00025 to 0.016 M
Cucumis sativus: alpha-galactosidase (EC 3.2.1.22).
  Melibiose + H2O => D-Galactose + D-Glucose; pH 5, 30 °C; Km(Melibiose) 0.003 M, Vmax 1.383e-08 M s^-1, concentration(Melibiose) 0 to 0.016 M
  H2O + Melibiose => D-Galactose + D-Glucose; pH 5, 30 °C; Vmax 6.333e-09 M s^-1, concentration(Melibiose) 0 to 0.016 M, Km(Melibiose) 0.0035 M
Homo sapiens: alpha-galactosidase (EC 3.2.1.22).
  Melibiose + H2O => D-Galactose + D-Glucose; pH 4, 37 °C; concentration(Melibiose) 0.005 to 0.5 M, Km(Melibiose) 0.0371 M
Homo sapiens: alpha-galactosidase (EC 3.2.1.22), GLA (P06280). Source: Purification and properties of human alpha-galactosidases (PMID 4629399).
  Melibiose + H2O => D-Galactose + D-Glucose; tissue placenta; pH 4, 37 °C; concentration(Melibiose) 0.005 to 0.5 M, Km(Melibiose) 0.0406 M
Spodoptera frugiperda: alpha-galactosidase (EC 3.2.1.22). Source: Alpha-galactosidases from the larval midgut of Tenebrio molitor (Coleoptera) and Spodoptera frugiperda (Lepidoptera) (PMID 11163310).
  H2O + Melibiose => D-Glucose + D-Galactose; tissue midgut; rate law Michaelis-Menten; pH 5.8, 30 °C; concentration(Melibiose) 0 to 0.0025 M, Km(Melibiose) 0.0017 ± 0.0001 M, Vmax/Km(Melibiose) 0.0003133 katal M^-1 g^-1, Vmax 5.333e-07 ± 8.333e-08 katal g^-1
Tenebrio molitor: alpha-galactosidase (EC 3.2.1.22). Source: Alpha-galactosidases from the larval midgut of Tenebrio molitor (Coleoptera) and Spodoptera frugiperda (Lepidoptera) (PMID 11163310).
  H2O + Melibiose => D-Galactose + D-Glucose; tissue midgut; rate law Michaelis-Menten; pH 5, 30 °C; Km(Melibiose) 0.0063 ± 0.0005 M, concentration(Melibiose) 0 to 0.0025 M, Vmax 3.333e-07 ± 1.167e-07 katal g^-1, Vmax/Km(Melibiose) 5.333e-05 katal M^-1 g^-1